Possible Homo sapiens genes, matched automatically to the figure's text: MDH1, ACLY, PDHA1, HADHA, DLD, HADHB, SLC25A1, CS, TOMM40, ME2, IDH1, MDH2, ACO2, TOMM22, MTCH2, FH, VDAC3, DLST, VDAC2, GOT2, VDAC1, SLC25A3, SLC25A5, SLC25A6

Caption: Rickettsia conorii and R. montanensis trigger a differential metabolic signature in THP-1 macrophages. (A,B) Prediction model of alterations in host cell metabolism, based on changes in the abundance of host proteins induced by infection of THP-1 macrophages with R. conorii (A) or R. montanensis (B) Increase/decrease in the abundance of host enzymes are predicted to contribute with increase/decrease in activity for the respective biological enzymatic activity and are represented in red and blue, respectively. Enzymes quantified in our analysis but with no alteration in abundance upon infection are represented in black (A) In R. conorii-infected THP-1 macrophages, glycolysis (i) and pentose phosphate pathway (ii) are predicted to be reduced at 24 h post-infection. This may impact pyruvate production from glycolysis as well as production of riboses, nucleotides and ROS from PPP, globally contributing to reduce pro-inflammatory signals. Several TCA cycle enzymes (iii) were found overrepresented upon infection, suggesting an increase in TCA cycle activity. Acetyl-CoA production from fatty-acid β-oxidation (iv) and glutamine anaplerosis (v) may contribute to replenish the TCA cycle which may result in a sustained ATP production via oxidative phosphorylation (vi). Accumulation of several inner and outer membrane transporters is suggestive of a metabolic configuration with higher needs in metabolic supply and demand. (B) In R. montanensis-infected THP-1 macrophages, pyruvate production from glycolysis (i) is also predicted to be reduced at this time of infection. However, in contrast with R. conorii, unchanged levels of enzymes of the TCA cycle (iii), fatty-acid β-oxidation (iv), glutaminolysis (v), and proteins from the respiratory complex (vi) found in R. montanensis-infected cells, together with no alterations observed in most of the quantified mitochondrial transporters, suggests very distinct metabolic requirements between infection conditions (see , for details).
Paper: A Pathogen and a Non-pathogen Spotted Fever Group Rickettsia Trigger Differential Proteome Signatures in Macrophages. Pedro Curto, et al. Front Cell Infect Microbiol. 2019;9:43. PMC6414445, F9
Pathway figure: Rickettsia conorii and R
